D-mannonate:NAD+ 5-oxidoreductase
KEGG reaction R02454

Equation:
D-Mannonate + NAD+ <=> D-Fructuronate + NADH + H+

Compounds:
* NAD+ (C00003, C21H28N7O14P2)
* NADH (C00004, C21H29N7O14P2)
* H+ (C00080, H)
* D-Mannonate (C00514, C6H12O7)
* D-Fructuronate (C00905, C6H10O7)

Substrate-product pairs:
* NAD+ / NADH (RC00001)
* D-Mannonate / D-Fructuronate (RC00085)

Pathways:
* Pentose and glucuronate interconversions (map00040)
* Metabolic pathways (map01100)
* Microbial metabolism in diverse environments (map01120)

Modules:
* Glucuronate degradation, glucuronate => pyruvate + glyceraldehyde-3P (M00061)

Enzymes:
* fructuronate reductase (EC 1.1.1.57)

Orthologs:
* fructuronate reductase (uxuB, K00040): E. coli ydfI, uxuB

Cross-references:
* RHEA: 15732
